Reaction: (7Z,10Z,13Z,16Z,19Z)-docosapentaenoyl-CoA (MNXM1104511) + H2O (WATER) = H(+) (MNXM1) + (7Z,10Z,13Z,16Z,19Z)-docosapentaenoate (MNXM726718) + CoA (MNXM727276)
Mass and charge balanced.

The same reaction in each source database:
- BiGG: Coenzyme A + H+ + Clupanodonic acid = H2O H2O + Clupanodonyl CoA
- KEGG: (7Z,10Z,13Z,16Z,19Z)-Docosapentaenoyl-CoA + H2O <=> CoA + (7Z,10Z,13Z,16Z,19Z)-Docosapentaenoic acid
- MetaCyc: (7Z,10Z,13Z,16Z,19Z)-docosapentaenoyl-CoA + H2O => (7Z,10Z,13Z,16Z,19Z)-docosa-7,10,13,16,19-pentenoate + coenzyme A + H+
- ModelSEED: H2O + (7Z,10Z,13Z,16Z,19Z)-Docosapentaenoyl-CoA = CoA + H+ + Docosapentaenoic acid

Names: Palmitoyl Coenzyme A Hydrolase; R08189
EC numbers: 3.1.2; 3.1.2.-
Source identifiers: BiGG HMR_0366, KEGG R08189, MetaCyc RXN-13446, ModelSEED rxn11724
MetaNetX MNXR189201
